MNXR198557: GTP cyclohydrolase I

Reaction: GTP + H2O = 7,8-dihydroneopterin 3'-triphosphate + H(+) + formate
Mass and charge balanced.
Compounds:
- GTP (MNXM1103553; chebi:37565), C10H12N5O14P3, charge -4, SMILES NC1=NC2=C(N=CN2[C@@H]2O[C@H](COP(=O)([O-])OP(=O)([O-])OP(=O)([O-])[O-])[C@@H](O)[C@H]2O)C(=O)N1
- H2O (WATER; mnx:WATER), H2O, charge 0, SMILES [H]O[H]
- 7,8-dihydroneopterin 3'-triphosphate (MNXM1369355; chebi:58462), C9H12N5O13P3, charge -4, SMILES NC1=NC2=C(N=C([C@H](O)[C@H](O)COP(=O)([O-])OP(=O)([O-])OP(=O)([O-])[O-])CN2)C(=O)N1
- H(+) (MNXM1; mnx:PROTON), H, charge 1, SMILES [H+]
- formate (MNXM39; chebi:15740), CHO2, charge -1, SMILES [H]C(=O)[O-]
EC numbers: 3.5.4.16 (GTP cyclohydrolase I)

The same reaction in each source database:
- BiGG GTPCI (GTP cyclohydrolase I): 2-Amino-4-hydroxy-6-(erythro-1,2,3-trihydroxypropyl)dihydropteridine triphosphate + Formate + H+ = GTP C10H12N5O14P3 + H2O H2O
- BiGG GTPCI_1 (GTP cyclohydrolase I): 2-Amino-4-hydroxy-6-(erythro-1,2,3-trihydroxypropyl)dihydropteridine triphosphate + Formate = GTP C10H12N5O14P3 + H2O H2O
- BiGG GTPCI_2 (GTP 7,8-8,9-dihydrolase): 2-Amino-4-hydroxy-6-(erythro-1,2,3-trihydroxypropyl)dihydropteridine triphosphate + Formate + 2 H+ = GTP C10H12N5O14P3 + H2O H2O
- BiGG GTPCIn (GTP cyclohydrolase I, nuclear): H+ + 2-Amino-4-hydroxy-6-(erythro-1,2,3-trihydroxypropyl)dihydropteridine triphosphate + Formate = H2O H2O + GTP C10H12N5O14P3
- KEGG R00424 (GTP 7,8-8,9-dihydrolase): GTP + H2O <=> 7,8-Dihydroneopterin 3'-triphosphate + Formate
- MetaCyc GTP-CYCLOHYDRO-I-RXN: GTP + H2O => H+ + formate + 7,8-dihydroneopterin 3'-triphosphate
- Rhea 17473: GTP + H2O = 7,8-dihydroneopterin 3'-triphosphate + formate + H(+)
- SABIO-RK 9177: H2O + GTP = Formate + 7,8-Dihydroneopterin 3'-triphosphate
- VMH GTPCI: Water + GTP => h + Formate + 7,8-dihydroneopterin 3-triphosphate(4-)
- VMH GTPCIn: Water + GTP => h + Formate + 7,8-dihydroneopterin 3-triphosphate(4-)
